Reaction: Receptor + Neuropeptide Y <-> Receptor-neuropeptide Y complex (SABIO-RK)

Gallus gallus: enzyme, A8IG51. Source: Autoradiographic localization of receptors for neuropeptide Y (NPY) in the brain of broiler and leghorn chickens (Gallus domesticus) (PMID 9115667).
  - Receptor + Neuropeptide Y => Receptor-neuropeptide Y complex; tissue brain
  - Neuropeptide Y + Receptor => Receptor-neuropeptide Y complex; tissue brain